Pathway figure: Proposed model for the role of PALB2 in linking BRCA1 with BRCA2 and RAD51 in a pathway of HR
Paper: PALB2 Functionally Connects the Breast Cancer Susceptibility Proteins BRCA1 and BRCA2. Fan Zhang, et al. Mol Cancer Res. ;7(7):1110-1118. PMC4928587, F5
Text mining of the figure suggests these Homo sapiens genes: BRCA1, PALB2, BRCA2, RAD51

Caption: Proposed model for the role of PALB2 in linking BRCA1 with BRCA2 and RAD51 in a pathway of HR. We propose that BRCA1 binds to the NH2 terminus of PALB2 following its own recruitment to sites of DNA damage. We suggest that the COOH terminus of positioned PALB2 then binds to BRCA2, which in turn regulates the assembly of the RAD51 nucleoprotein filament that initiates HR. In this manner, PALB2 links BRCA1, BRCA2, and RAD51 into a network that is required for HR. Our results suggest that BRCA1 and BRCA2 do not directly interact, but associate using PALB2 as an intermediary.
